Thalidomide (part 1 of 2)
Homo sapiens, Comparative Toxicogenomics Database, MeSH D013792

Thalidomide results in decreased expression of mRNA:
- CACNB4, CPLX3, CREB5, EPHA10, EPHB1, GRIA3, GRIN2A, GRIN2C, KALRN, NRXN1, PRKCD, SYT15 (PMID 32756504)
- ALDH1A2, EYA1, FOXC2, MEOX1, MESP2, PAX3, TCF15, UNCX (PMID 31711903)
- F2R, IL1R1, IL6ST, TEK, TGFBR1, TNFRSF1A, TNFRSF1B (PMID 15618473)
- CALB1, FZD8, WNT5B (PMID 24154490)
- VEGFB, VEGFD (PMID 29699374)
- ABCB1 (PMID 15920492)
- ANXA2 (PMID 19954599)
- FGD5-AS1 (PMID 34520751)
- FGFR2 (PMID 30834740)
- TNF (PMID 11367517)
- VEGFA (PMID 21539454)

Thalidomide results in decreased expression of protein:
- CD274, CDH2, MKI67, PECAM1, ZEB1 (PMID 34520751)
- FAS, FASLG, TNFRSF10A, TNFRSF10B, TNFSF10 (PMID 16531263)
- CXCR1, CXCR2, SELL, TNFRSF1A (PMID 16344495)
- BCL2, PTGS2, VEGFA (PMID 15982930)
- BCL2L1, CFLAR (PMID 15986355)
- F2R, TGFBR1 (PMID 15618473)
- FGF2, KLK3 (PMID 12644816)
- IL1B, MMP9 (PMID 15863203)
- ABCB1 (PMID 19840843)
- ANXA2 (PMID 19954599)
- C3 (PMID 2985516)
- CRP (PMID 11339241)
- FGFR2 (PMID 30834740)
- MMP2 (PMID 14558594)
- PIM1 (PMID 16616857)
- TNF (PMID 11367517)

Thalidomide analog results in increased expression of mRNA:
- ATF3, CREBRF, DDIT3, DNAJB1, DNAJB4, DNAJB9, DUSP1, DUSP10, DUSP8, FOS, FOSB, HERPUD1, HSPH1, ING3, JUN, LATS2, NR4A1, NR4A2, PPP1R15A, RELB, SNX16, TP53, TRIB3 (PMID 20525221)

Thalidomide results in increased expression of mRNA:
- FGF8, HOXB7, HOXB9, NEUROG2, OLIG3, PAX6 (PMID 31711903)
- CDH6, GRIA4, SYT4 (PMID 32756504)
- CYP2B6, CYP3A4 (PMID 24460184)
- CYP3A5, NR1I2 (PMID 28496040)
- MIR454 (PMID 34520751)
- SALL4 (PMID 30067223)

Thalidomide results in decreased activity of protein:
- CSF2, CSF3, CXCL8, FGF2, HGF, IL6, VEGFA (PMID 17557286)
- AKT1, CASP3, CASP9 (PMID 15067094)
- ABCB1 (PMID 19840843)
- MYB (PMID 16616857)
- SP1 (PMID 10533722)

Thalidomide affects the expression of mRNA:
- ANGPT2, FGF2, HGF, IGF1, IGFBP3, VEGFA (PMID 15939924)
- FGFR1, FGFR3 (PMID 30834740)
- IFNG, IL10 (PMID 16454849)
- HLA-E (PMID 25811541)
- VEGFC (PMID 29699374)

Thalidomide results in increased expression of protein:
- CDH1 (PMID 34520751)
- CYCS (PMID 15982930)
- CYP3A4 (PMID 24460184)
- PTEN (PMID 19567134)
- TNF (PMID 9623511)
- VEGFA (PMID 15863203)

Thalidomide analog results in increased phosphorylation of protein:
- AKT1, MAPK1, MAPK14, MAPK3 (PMID 15858615)

Thalidomide affects the expression of protein:
- FGF2, HGF, VEGFA (PMID 15939924)

Thalidomide affects the secretion of protein:
- FGF2, HGF, VEGFA (PMID 15939924)

Thalidomide analog results in decreased phosphorylation of protein:
- AKT1, STAT3 (PMID 15858615)

Thalidomide analog results in increased cleavage of protein:
- CASP8, PARP1 (PMID 15858615)

Thalidomide analog results in decreased expression of mRNA:
- CCL2, CCND1 (PMID 20525221)

Thalidomide analog results in decreased secretion of protein:
- IL6, VEGFA (PMID 15858615)

Thalidomide analog results in decreased expression of protein:
- MCL1, XIAP (PMID 15858615)

Thalidomide results in increased activity of protein:
- CASP3 (PMID 14682394)

Thalidomide binds to protein:
- CRBN (PMID 27751757)

Thalidomide results in decreased phosphorylation of protein:
- MYB (PMID 16616857)

Thalidomide results in increased degradation of protein:
- PTGS2 (PMID 15982930)

Thalidomide results in decreased localization of protein:
- SOX17 (PMID 24154490)

Interactions in context:
- ABCA1 gene SNP results in increased susceptibility to Thalidomide (PMID 21245421)
- [Thalidomide co-treated with Dexamethasone] results in decreased expression of ACP5 protein (PMID 16079895)
- [Azacitidine co-treated with Thalidomide] affects the expression of AURKA mRNA (PMID 18720364)
- [oblimersen co-treated with Thalidomide co-treated with Dexamethasone] results in decreased expression of BCL2 mRNA (PMID 15867202)
- [oblimersen co-treated with Thalidomide co-treated with Dexamethasone] results in decreased expression of BCL2 protein (PMID 15867202)
- Thalidomide promotes the reaction [Temozolomide results in increased expression of BECN1 protein] (PMID 19567134)
- [Azacitidine co-treated with Thalidomide] affects the expression of BUB1B mRNA (PMID 18720364)
- CAT protein inhibits the reaction [Thalidomide results in decreased activity of MYB protein] (PMID 16616857)
- [Azacitidine co-treated with Thalidomide] affects the expression of CCNA2 mRNA (PMID 18720364)
- [Azacitidine co-treated with Thalidomide] affects the expression of CCNB1 mRNA (PMID 18720364)
- FGD5-AS1 inhibits the reaction [Thalidomide results in decreased expression of CD274 protein] (PMID 34520751)
- [Azacitidine co-treated with Thalidomide] affects the expression of CDC20 mRNA (PMID 18720364)
- FGD5-AS1 inhibits the reaction [Thalidomide results in increased expression of CDH1 protein] (PMID 34520751)
- FGD5-AS1 inhibits the reaction [Thalidomide results in decreased expression of CDH2 protein] (PMID 34520751)
- [Azacitidine co-treated with Thalidomide] affects the expression of CDK1 mRNA (PMID 18720364)
- [Azacitidine co-treated with Thalidomide] affects the expression of CENPA mRNA (PMID 18720364)
- [Azacitidine co-treated with Thalidomide] affects the expression of CENPF mRNA (PMID 18720364)
- CRBN gene SNP affects the susceptibility to Thalidomide (PMID 27751757)
- Thalidomide binds to [SALL4 protein binds to CRBN protein] (PMID 30067223)
- Thalidomide inhibits the reaction [CRBN protein binds to and results in increased ubiquitination of and results in increased degradation of MEIS2 protein] (PMID 25043012)
- Thalidomide inhibits the reaction [TNF protein results in increased expression of CXCL8 mRNA] (PMID 15687330)
- Thalidomide inhibits the reaction [TNF protein results in increased expression of CXCL8 protein] (PMID 15687330)
- CYP2C19 protein results in increased hydroxylation of Thalidomide (PMID 20443640)
- [CYP2C19 protein results in increased hydroxylation of Thalidomide] which results in increased chemical synthesis of 5-hydroxythalidomide (PMID 20443640)
- [CYP2C19 protein results in increased hydroxylation of Thalidomide] which results in increased chemical synthesis of 5'-hydroxythalidomide (PMID 20443640)
- CYP2C19 protein results in increased oxidation of Thalidomide (PMID 24350712)
- [CYP2C19 protein results in increased oxidation of Thalidomide] which results in increased abundance of 5-hydroxythalidomide (PMID 24350712)
- [CYP2C19 protein results in increased oxidation of Thalidomide] which results in increased abundance of 5'-hydroxythalidomide (PMID 24350712)
- CYP3A4 protein results in increased hydroxylation of Thalidomide (PMID 20443640)
- [CYP3A4 protein results in increased hydroxylation of Thalidomide] which results in increased chemical synthesis of 5-hydroxythalidomide (PMID 20443640)
- CYP3A4 protein results in increased metabolism of Thalidomide (PMID 28745489)
- CYP3A5 protein results in increased hydroxylation of Thalidomide (PMID 20443640)
- [CYP3A5 protein results in increased hydroxylation of Thalidomide] which results in increased chemical synthesis of 5-hydroxythalidomide (PMID 20443640)
- CYP3A5 protein results in increased metabolism of Thalidomide (PMID 28745489)
- CYP3A7 protein results in increased hydroxylation of Thalidomide (PMID 20443640)
- [CYP3A7 protein results in increased hydroxylation of Thalidomide] which results in increased chemical synthesis of 5-hydroxythalidomide (PMID 20443640)
- Thalidomide inhibits the reaction [Lipopolysaccharides results in increased secretion of ELANE protein] (PMID 11302825)
- Thalidomide inhibits the reaction [lipoteichoic acid results in increased secretion of ELANE protein] (PMID 11302825)
- [ERBB2 protein co-treated with PIK3CA protein mutant form] results in increased susceptibility to Thalidomide metabolite (PMID 28745489)
- [Azacitidine co-treated with Thalidomide] affects the expression of FEN1 mRNA (PMID 18720364)
- FGD5-AS1 affects the susceptibility to Thalidomide (PMID 34520751)
- FGD5-AS1 inhibits the reaction [Thalidomide results in decreased expression of and results in decreased secretion of VEGFA protein] (PMID 34520751)
- FGD5-AS1 inhibits the reaction [Thalidomide results in decreased expression of ZEB1 protein] (PMID 34520751)
- MIR454 mRNA affects the reaction [FGD5-AS1 affects the susceptibility to Thalidomide] (PMID 34520751)
- FGF2 protein results in increased susceptibility to Thalidomide (PMID 11555579)
- Thalidomide promotes the reaction [FGF2 protein results in decreased expression of MMP2 protein] (PMID 14558594)
- ICAM1 gene SNP results in increased susceptibility to Thalidomide (PMID 21245421)
- Thalidomide results in decreased expression of [IL12A protein binds to IL12B protein] (PMID 11788559)
- sphingosine 1-phosphate inhibits the reaction [Thalidomide results in decreased expression of KDR mRNA] (PMID 15741222)
- [Azacitidine co-treated with Thalidomide] affects the expression of KIF2C mRNA (PMID 18720364)
- Thalidomide inhibits the reaction [Lipopolysaccharides results in increased secretion of LTF protein] (PMID 11302825)
- Thalidomide inhibits the reaction [lipoteichoic acid results in increased secretion of LTF protein] (PMID 11302825)
- Thalidomide promotes the reaction [Temozolomide results in increased expression of MAP1LC3B protein] (PMID 19567134)
- [Azacitidine co-treated with Thalidomide] affects the expression of MCM5 mRNA (PMID 18720364)
- [Azacitidine co-treated with Thalidomide] affects the expression of MKI67 mRNA (PMID 18720364)
- [Resveratrol co-treated with Thalidomide] results in decreased activity of [RELA protein binds to NFKB1 protein] (PMID 17164350)
- Thalidomide inhibits the reaction [TGFB1 protein results in increased degradation of NFKBIA protein] (PMID 16288038)
- Thalidomide inhibits the reaction [TGFB1 protein results in increased phosphorylation of NFKBIA protein] (PMID 16288038)
- Thalidomide inhibits the reaction [TGFB1 protein results in increased transport of NFKBIA protein] (PMID 16288038)
- Thalidomide inhibits the reaction [TNF protein results in increased phosphorylation of and results in increased degradation of NFKBIA protein] (PMID 15687330)
- [Thalidomide co-treated with Dexamethasone] results in increased expression of NPPB protein (PMID 18414984)
- sphingosine 1-phosphate inhibits the reaction [Thalidomide results in decreased expression of NRP1 mRNA] (PMID 15741222)
- sphingosine 1-phosphate inhibits the reaction [Thalidomide results in decreased expression of NRP2 mRNA] (PMID 15741222)
- [Azacitidine co-treated with Thalidomide] affects the expression of NUSAP1 mRNA (PMID 18720364)
- [Curcumin co-treated with Thalidomide] results in increased cleavage of PARP1 protein (PMID 19372569)
- Thalidomide inhibits the reaction [TGFB1 protein results in increased expression of PLAUR mRNA] (PMID 16288038)
- Thalidomide inhibits the reaction [TGFB1 protein results in increased expression of PLAUR protein] (PMID 16288038)
- PPARD gene SNP results in increased susceptibility to Thalidomide (PMID 21245421)
- [Irinotecan co-treated with Thalidomide co-treated with Celecoxib] results in increased expression of RELA protein (PMID 16685529)
- [Irinotecan co-treated with Thalidomide] results in increased expression of RELA protein (PMID 16685529)
- Thalidomide inhibits the reaction [TNF protein results in increased transport of RELA protein] (PMID 15687330)
- [Azacitidine co-treated with Thalidomide] affects the expression of RFC3 mRNA (PMID 18720364)
- Thalidomide results in increased degradation of and results in decreased expression of RNF166 protein (PMID 30067223)
- [Azacitidine co-treated with Thalidomide] affects the expression of RRM2 mRNA (PMID 18720364)
- Bortezomib inhibits the reaction [Thalidomide results in increased degradation of and results in decreased expression of SALL4 protein] (PMID 30067223)
- pevonedistat inhibits the reaction [Thalidomide results in increased degradation of and results in decreased expression of SALL4 protein] (PMID 30067223)
- TAK-243 inhibits the reaction [Thalidomide results in increased degradation of and results in decreased expression of SALL4 protein] (PMID 30067223)
- Thalidomide results in increased degradation of and results in decreased expression of SALL4 protein (PMID 30067223)
- SERPINB2 gene SNP results in increased susceptibility to Thalidomide (PMID 21245421)
- SLC12A6 gene SNP results in increased susceptibility to Thalidomide (PMID 21245421)
- Thalidomide inhibits the reaction [SLC22A2 protein results in increased uptake of 4-(4-dimethylaminostyryl)-1-methylpyridinium] (PMID 21599003)
- sphingosine 1-phosphate inhibits the reaction [Thalidomide results in increased activity of SMPD2 protein] (PMID 15741222)
- [Azacitidine co-treated with Thalidomide] affects the expression of SPAG5 mRNA (PMID 18720364)
- [Resveratrol co-treated with Thalidomide] results in decreased phosphorylation of STAT3 protein (PMID 17164350)
- Thalidomide promotes the reaction [Capsaicin results in decreased phosphorylation of and results in decreased activity of STAT3 protein] (PMID 17505005)
- [Azacitidine co-treated with Thalidomide] affects the expression of TMPO mRNA (PMID 18720364)
- Thalidomide analog inhibits the reaction [Lipopolysaccharides results in increased expression of TNF protein] (PMID 12411981)
- Thalidomide inhibits the reaction [Endotoxins results in increased expression of TNF protein] (PMID 14687169)
- Thalidomide inhibits the reaction [lipophosphonoglycan results in increased secretion of TNF protein] (PMID 10496904)
- Thalidomide inhibits the reaction [Lipopolysaccharides results in increased expression of TNF mRNA] (PMID 9068814)
- Thalidomide inhibits the reaction [Lipopolysaccharides results in increased expression of TNF protein] (PMID 12411981, 9068814)
- Thalidomide inhibits the reaction [Lipopolysaccharides results in increased secretion of TNF protein] (PMID 9068814)
- [Thalidomide co-treated with Dexamethasone] results in decreased expression of TNFSF11 protein (PMID 16079895)
- [Azacitidine co-treated with Thalidomide] affects the expression of TOP2A mRNA (PMID 18720364)
- [Azacitidine co-treated with Thalidomide] affects the expression of TTK mRNA (PMID 18720364)
- [Azacitidine co-treated with Thalidomide] affects the expression of UBE2C mRNA (PMID 18720364)
- [Arsenic Trioxide co-treated with Thalidomide] results in decreased expression of VEGFA mRNA (PMID 29699374)
- Thalidomide results in decreased expression of and results in decreased secretion of VEGFA protein (PMID 34520751)
- [Arsenic Trioxide co-treated with Thalidomide] results in decreased expression of VEGFB mRNA (PMID 29699374)
- [Arsenic Trioxide co-treated with Thalidomide] results in decreased expression of VEGFD mRNA (PMID 29699374)
- Thalidomide results in increased degradation of and results in decreased expression of ZNF692 protein (PMID 30067223)

Effects on cell and tissue processes:
- Thalidomide results in decreased angiogenesis, in A549 Cells (PMID 34520751)
- Thalidomide results in increased apoptotic DNA fragmentation, in T-Lymphocytes, Tumor Cells, Cultured (PMID 14682394)
- [Arsenic Trioxide co-treated with Thalidomide] results in increased apoptotic process, in U937 Cells (PMID 29699374)
